Organism: Mus musculus

Ligands in cell-cell communication lists:
A0A3Q4EGK3: listed by OmniPath ligrecextra; stimulation; PMID 12429738, 10930463, 21677751, 8432736
Dcn (Decorin): listed by OmniPath ligrecextra; PMID 7798269, 16189514, 9675033, 8093006, 7638106
Emilin1 (EMILIN-1): listed by OmniPath ligrecextra; inhibition; PMID 21900405, 16474430, 17934056, 20519943, 2190045, 14557817
Fmod (Fibromodulin): listed by OmniPath ligrecextra; inhibition; PMID 8093006, 16189514
Fst (Follistatin): listed by OmniPath ligrecextra; stimulation
Inhba (Inhibin beta A chain): listed by OmniPath ligrecextra; inhibition
Inhbb (Inhibin beta B chain): listed by OmniPath ligrecextra; inhibition
Inhbc (Inhibin beta C chain): listed by OmniPath ligrecextra; inhibition
Inhbe (Inhibin beta E chain): listed by OmniPath ligrecextra; inhibition
Lefty1 (Left-right determination factor 1): listed by OmniPath ligrecextra; inhibition
Lefty2 (Left-right determination factor 2): listed by OmniPath ligrecextra; inhibition
Q80YQ1: listed by OmniPath ligrecextra; stimulation; PMID 21900405, 1550960, 22943793, 8349738

Receptor: Tgfb1
Protein name: Transforming growth factor beta-1 proprotein